Protein complexes predicted from mass spectrometry experiments, hu.MAP 3.0, confidence level 6 of 6 (1 is the highest)
Organism: Homo sapiens

Complex 13523.1: CPNE6, SECISBP2
Complex 13524.1: SH2B2, IRF6, INSC, KCTD1, SRGAP1, GPSM1, MTURN, RBM15B, SHKBP1, ASPSCR1, ACSS2, GMIP, ZHX1, KCTD3, ZHX2
Complex 13525.1: SOD2, KYAT1, S100A7A, BPHL, PARD3B, TREX2
Complex 13526.1: NPTXR, FHIP2A, FHIP2B, FAM9B, MNS1, COL26A1
Complex 13527.1: WNT7A, WNT7B
Complex 13528.1: SPRR1B, PRSS16
Complex 13529.1: GRIN1, TMEM158, GABRQ
Complex 13530.1: ZNF311, ZNF621, HROB, ZNF333, TRIM39, TRIM33
Complex 13531.1: CD1E, KCNJ8, HFE
Complex 13532.1: ZNF688, CD59, GALK2, PABPC3
Complex 13533.1: OCIAD2, GPR155, PLEKHB2, PGPEP1
Complex 13534.1: PAX3, NICOL1, NELL2
Complex 13535.1: SEC24D, SEC24A, SEC24B, SEC24C, SEC23A, SEC23B, KIAA1217, HSCB, SMG7, PRRC1, RUBCNL, SRA1, TRPC5, SEC23IP
Complex 13536.1: UQCC2, TM2D2, UQCC1
Complex 13537.1: ECT2L, LRRC74A, KCTD19, ZNF436
Complex 13538.1: SSC5D, AKR1C4, PLXDC2, LRRC42
Complex 13539.1: NICOL1, NELL1
Complex 13540.1: BST1, OR8A1, OR14J1, PRSS21
Complex 13541.1: CLEC18A, BCL9, LMX1B, LMO1, LHX1, LHX2, ISL1, LMO4, SSBP2, MN1, LDB1, LMO3, LHX4, ISL2, SSBP4, SSBP3, IDI2, LHX9, LHX3
Complex 13542.1: GABPA, GABPB1, TDRD7, GABPB2
Complex 13543.1: CEP192, SIL1
Complex 13544.1: B3GALT2, CCKBR, TMEM259, SLC35C1
Complex 13545.1: KHNYN, TKT, AASDH, GREB1
Complex 13546.1: MPO, ELANE, CTSG, MNDA, APCDD1, LRRC17, SMIM8, SPATA17
Complex 13547.1: FBLL1, UNC50, ZNF384, LIN28A
Complex 13548.1: SNX2, BMP6, SNX1, HEPACAM, HENMT1, PAMR1, SNX32, C1orf87, IGFBPL1, KLHL5, KLHL1, SNX6, SNX5
Complex 13549.1: HRH1, OCIAD2, TMC4, DNAJC22, TSPAN14, TMEM54, DMAC1, ADGRE2
Complex 13550.1: FAM221B, ATG13, PPFIA2, ULK1, HSBP1, NCKAP1L, ULK2, RB1CC1, BRK1, ATG101
Complex 13551.1: RARA, RARB, RARG, RXRB, NR1H3, ZPLD1, NR1H4
Complex 13552.1: FRYL, FRY, MAP3K21, Q9BQ83, PANK2, PANK3
Complex 13553.1: TENT2, CCDC106, ZNF701, ZBTB47
Complex 13554.1: RARRES1, GABPA, GABPB1, GABPB2, TPD52L3
Complex 13555.1: SHC1, IQCE, GAREM2, OR6Q1, RFFL, RNF34, GAREM1, ALK
Complex 13556.1: CPE, Q96L11, KLHL11, GASK1A, ACSL6
Complex 13557.1: ARMH3, C3orf18
Complex 13558.1: TRAFD1, OR2S2, UBQLN4
Complex 13559.1: ADCK2, KCNMB3
Complex 13560.1: SH2D1B, SEMA7A, SIRPA, ROR1, SIRPB1, SIRPG, PCDHB13
Complex 13561.1: FXYD1, ATP1B3, NDRG3
Complex 13562.1: ZNF787, TMEM63C, ERG28
